Vinca Alkaloids
Mus musculus, Comparative Toxicogenomics Database, MeSH D014748

Interactions in context:
- MAP4 protein affects the susceptibility to Vinca Alkaloids (PMID 12006519)
